Relations of Homo sapiens FABP5 in Comparative Toxicogenomics Database, through Pathway Commons
Gene-to-gene relations here were derived automatically, often by joining two papers through a shared chemical. They need not mean that one gene acts on the other.

FABP5 has its expression controlled by ESR1 [PMID 18310284]; ESR2 [PMID 18310284]; INS [PMID 28628672]; NOG [PMID 27188386].
FABP5 has its state changed by ABCB1 [PMID 23896426, 25728017]; ALAD [PMID 16341691, 19515364, 20510440, 23896426, 30025905, 30081045]; ALDH2 [PMID 23896426, 28212632]; AQP7 [PMID 11972053, 32406909]; AQP9 [PMID 11972053, 19341753, 32406909]; AS3MT [PMID 28537708, 32406909]; BACH1 [PMID 23896426, 36096218]; CTSL [PMID 23968587, 32406909]; GCLM [PMID 23896426, 25728017]; GSTO1 [PMID 16930657, 32406909]; GSTT1 [PMID 23896426, 25728017]; HECTD4 [PMID 23896426, 28212632]; MT2A [PMID 22005883, 23896426]; MYL2 [PMID 23896426, 28212632]; OGA; PNP [PMID 12928150, 19248796, 32406909]; SLC11A2 [PMID 23896426, 25483413]; SLC4A7 [PMID 17687451, 23896426]; SLCO1B1 [PMID 16479312, 32406909]; STIM1 [PMID 23896426, 24953315]; TRPC1 [PMID 23896426, 24953315]; VDR [PMID 19515364, 20692022, 23433214, 23896426].
FABP5 is affected by 17beta-estradiol [PMID 31614463]; 2,2',4,4'-Tetrabromodiphenyl ether [PMID 23146750]; 2-palmitoylglycerol [PMID 37199045]; 3-isobutyl-1-methyl-7H-xanthine [PMID 28628672]; 4,4'-sulfonyldiphenol [PMID 27685785, 31601247]; 5-aza-2'-deoxycytidine [PMID 18636205]; 9-cis-retinoic acid [PMID 15982314]; Arsenic [PMID 32525701]; Arsenic Trioxide [PMID 22521957]; CGP 52608 [PMID 28238834]; Lactic Acid [PMID 30851411]; Rosiglitazone [PMID 19556978, 21347706]; Zinc deficiency [PMID 15226459]; aflatoxin B1 [PMID 22100608]; all-trans-4-oxoretinoic acid [PMID 15982314]; all-trans-retinoic acid [PMID 15982314, 23724009]; arsenite(3-) [PMID 32406909]; benzo[a]pyrene [PMID 19770486, 20064835, 27901495]; bis(2-chloroethyl) sulfide [PMID 25102026]; bis(2-ethylhexyl) phthalate [PMID 19850644, 28412506]; bisphenol A [PMID 29275510, 30903817, 31601247]; butanal [PMID 26079696]; cadmium atom [PMID 31082426, 33040242]; capsaicin [PMID 18533110]; chloropicrin [PMID 26352163, 28476498].
FABP5 is affected by cobalt dichloride [PMID 19376846]; copper(II) sulfate [PMID 19549813]; coumestrol [PMID 18310284]; dexamethasone [PMID 25047013, 28628672]; dipotassium bis[mu-tartrato(4-)]diantimonate(2-) trihydrate [PMID 28713220]; dorsomorphin [PMID 27188386]; doxorubicin [PMID 29803840]; enzyme inhibitor [PMID 23301498]; ethyl methanesulfonate [PMID 23649840]; fonofos [PMID 22847954]; fulvestrant [PMID 31601247]; hydrogen peroxide [PMID 21179406]; indometacin [PMID 28628672]; isotretinoin [PMID 15982314]; ivermectin [PMID 32959892]; lead(0) [PMID 28903495]; melphalan [PMID 22363485]; methcathinone [PMID 22303338]; methyl methanesulfonate [PMID 23649840]; methylisothiazolinone [PMID 31629900]; methylmercury chloride [PMID 28001369]; microcystin RR [PMID 19111056]; nickel sulfate [PMID 16780908, 18651567]; paracetamol [PMID 21420995]; parathion [PMID 22847954].
FABP5 is affected by perfluorooctanoic acid [PMID 36326898]; protein kinase inhibitor [PMID 28003376]; silicon dioxide [PMID 25895662]; sodium arsenate [PMID 12727804]; sodium arsenite [PMID 19294697, 28595984, 28713220, 31532247, 34032870, 37682722]; sunitinib [PMID 31533062]; terbufos [PMID 22847954]; trichostatin A [PMID 24935251, 26272509, 27188386]; triphenyl phosphate [PMID 28934090]; urethane [PMID 28818685]; valproic acid [PMID 23179753, 24383497, 24935251, 26272509, 27188386, 28001369 and 2 more]; vorinostat [PMID 27188386]; zinc sulfate [PMID 15226459].
FABP5 is in a complex with G3BP1; RORA.